Caption: Hypothetical regulation of P-gp and Bcrp expressions at the BBB following subchronic exposure to morphine, and presumably implicated signaling pathways. a) Implicated factors of signaling cascades activated during morphine-induced neuroinflammation or morphine withdrawal-provoked glutamate overshoot. b) Schematic representation of the implicated signaling pathways and BBB cellular environment that conduct to the regulation of P-gp and Bcrp expressions at the BBB following a subchronic exposure to morphine. Brain inflammation occurs in several conditions such as stroke, multiple sclerosis, Alzheimer’s and Parkinson’s diseases, and during morphine chronic exposure [, ]. Morphine activates TLR4 receptors with subsequent release of pro-inflammatory cytokines [], such as TNF-α, which influences P-gp and Bcrp expressions at the BBB via a signaling pathway involving TNF-α receptor 1 (TNF-R1), endothelin-converting enzyme (ECE), endothelin-1 (ET-1), endothelin A and B receptors (ETA/B), nitric oxide synthase (NOS), protein kinase C (PKC), and nuclear factor-κB (NF-κB), as previously described [, , ]. During either morphine withdrawal or in the epileptic brain, high glutamate levels are found in the brain extracellular fluid [-, ], which induce overexpression of P-gp and Bcrp at the BBB in endothelial cells by an NMDA receptor and COX-2-dependent mechanism [, , , , ].
Paper: Opioids and the Blood-Brain Barrier: A Dynamic Interaction with  Consequences on Drug Disposition in Brain. Catarina Chaves, et al. Curr Neuropharmacol. 2017 Nov;15(8):1156-1173. PMC5725546, Fig. (1)
Pathway figure: Hypothetical regulation of P-gp and Bcrp expressions at the BBB following subchronic exposure to morphine, and presumably implicated signaling pathways
